1,2-Dimethylhydrazine (part 7 of 21)
Mus musculus, Comparative Toxicogenomics Database, MeSH D019813

- Folic Acid inhibits the reaction [1,2-Dimethylhydrazine results in increased expression of DDA1 mRNA] (PMID 22206623)
- [1,2-Dimethylhydrazine co-treated with Folic Acid] results in increased expression of DDB1 mRNA (PMID 22206623)
- [1,2-Dimethylhydrazine co-treated with Folic Acid] results in decreased expression of DDC mRNA (PMID 22206623)
- [1,2-Dimethylhydrazine co-treated with Folic Acid] results in decreased expression of DDIT3 mRNA (PMID 22206623)
- [1,2-Dimethylhydrazine co-treated with Folic Acid] results in decreased expression of DDOST mRNA (PMID 22206623)
- [1,2-Dimethylhydrazine co-treated with Folic Acid] results in decreased expression of DDT mRNA (PMID 22206623)
- [1,2-Dimethylhydrazine co-treated with Folic Acid] results in decreased expression of DDX17 mRNA (PMID 22206623)
- [1,2-Dimethylhydrazine co-treated with Folic Acid] results in decreased expression of DDX18 mRNA (PMID 22206623)
- [1,2-Dimethylhydrazine co-treated with Folic Acid] results in decreased expression of DDX31 mRNA (PMID 22206623)
- [1,2-Dimethylhydrazine co-treated with Folic Acid] results in decreased expression of DDX39A mRNA (PMID 22206623)
- Folic Acid inhibits the reaction [1,2-Dimethylhydrazine results in increased expression of DDX39B mRNA] (PMID 22206623)
- [1,2-Dimethylhydrazine co-treated with Folic Acid] results in increased expression of DDX3X mRNA (PMID 22206623)
- Folic Acid inhibits the reaction [1,2-Dimethylhydrazine results in increased expression of DDX41 mRNA] (PMID 22206623)
- [1,2-Dimethylhydrazine co-treated with Folic Acid] results in decreased expression of DDX47 mRNA (PMID 22206623)
- [1,2-Dimethylhydrazine co-treated with Folic Acid] results in decreased expression of DDX5 mRNA (PMID 22206623)
- [1,2-Dimethylhydrazine co-treated with Folic Acid] results in decreased expression of DDX50 mRNA (PMID 22206623)
- [1,2-Dimethylhydrazine co-treated with Folic Acid] results in increased expression of DDX51 mRNA (PMID 22206623)
- [1,2-Dimethylhydrazine co-treated with Folic Acid] results in increased expression of DDX52 mRNA (PMID 22206623)
- [1,2-Dimethylhydrazine co-treated with Folic Acid] results in decreased expression of DDX54 mRNA (PMID 22206623)
- [1,2-Dimethylhydrazine co-treated with Folic Acid] results in increased expression of DDX56 mRNA (PMID 22206623)
- Folic Acid inhibits the reaction [1,2-Dimethylhydrazine results in decreased expression of DECR1 mRNA] (PMID 22206623)
- Folic Acid inhibits the reaction [1,2-Dimethylhydrazine results in increased expression of DEDD mRNA] (PMID 22206623)
- [1,2-Dimethylhydrazine co-treated with Folic Acid] results in increased expression of DEDD2 mRNA (PMID 22206623)
- [1,2-Dimethylhydrazine co-treated with Folic Acid] results in increased expression of DEF6 mRNA (PMID 22206623)
- [1,2-Dimethylhydrazine co-treated with Folic Acid] results in decreased expression of DEGS2 mRNA (PMID 22206623)
- [1,2-Dimethylhydrazine co-treated with Folic Acid] results in decreased expression of DELE1 mRNA (PMID 22206623)
- [1,2-Dimethylhydrazine co-treated with Folic Acid] results in decreased expression of DENND10 mRNA (PMID 22206623)
- [1,2-Dimethylhydrazine co-treated with Folic Acid] results in increased expression of DENND2B mRNA (PMID 22206623)
- [1,2-Dimethylhydrazine co-treated with Folic Acid] results in increased expression of DENND5A mRNA (PMID 22206623)
- [1,2-Dimethylhydrazine co-treated with Folic Acid] results in decreased expression of DENND6A mRNA (PMID 22206623)
- [1,2-Dimethylhydrazine co-treated with Folic Acid] results in increased expression of DEPDC5 mRNA (PMID 22206623)
- [1,2-Dimethylhydrazine co-treated with Folic Acid] results in decreased expression of DERL1 mRNA (PMID 22206623)
- [1,2-Dimethylhydrazine co-treated with Folic Acid] results in decreased expression of DERL2 mRNA (PMID 22206623)
- Folic Acid inhibits the reaction [1,2-Dimethylhydrazine results in increased expression of DERL3 mRNA] (PMID 22206623)
- [1,2-Dimethylhydrazine co-treated with Folic Acid] results in decreased expression of DET1 mRNA (PMID 22206623)
- [1,2-Dimethylhydrazine co-treated with Folic Acid] results in decreased expression of DEXI mRNA (PMID 22206623)
- Folic Acid inhibits the reaction [1,2-Dimethylhydrazine results in increased expression of DGCR2 mRNA] (PMID 22206623)
- [1,2-Dimethylhydrazine co-treated with Folic Acid] results in decreased expression of DGKD mRNA (PMID 22206623)
- [1,2-Dimethylhydrazine co-treated with Folic Acid] results in decreased expression of DGUOK mRNA (PMID 22206623)
- [1,2-Dimethylhydrazine co-treated with Folic Acid] results in decreased expression of DHDDS mRNA (PMID 22206623)
- Folic Acid inhibits the reaction [1,2-Dimethylhydrazine results in decreased expression of DHODH mRNA] (PMID 22206623)
- [1,2-Dimethylhydrazine co-treated with Folic Acid] results in decreased expression of DHPS mRNA (PMID 22206623)
- [1,2-Dimethylhydrazine co-treated with Folic Acid] results in decreased expression of DHRS7 mRNA (PMID 22206623)
- [1,2-Dimethylhydrazine co-treated with Folic Acid] results in decreased expression of DHX30 mRNA (PMID 22206623)
- [1,2-Dimethylhydrazine co-treated with Folic Acid] results in decreased expression of DHX32 mRNA (PMID 22206623)
- [1,2-Dimethylhydrazine co-treated with Folic Acid] results in increased expression of DHX33 mRNA (PMID 22206623)
- [1,2-Dimethylhydrazine co-treated with Folic Acid] results in decreased expression of DHX40 mRNA (PMID 22206623)
- Folic Acid inhibits the reaction [1,2-Dimethylhydrazine results in increased expression of DHX58 mRNA] (PMID 22206623)
- [1,2-Dimethylhydrazine co-treated with Folic Acid] results in increased expression of DHX8 mRNA (PMID 22206623)
- Folic Acid inhibits the reaction [1,2-Dimethylhydrazine results in increased expression of DIABLO mRNA] (PMID 22206623)
- [1,2-Dimethylhydrazine co-treated with Folic Acid] results in decreased expression of DIAPH1 mRNA (PMID 22206623)
- [1,2-Dimethylhydrazine co-treated with Folic Acid] results in decreased expression of DIDO1 mRNA (PMID 22206623)
- [1,2-Dimethylhydrazine co-treated with Folic Acid] results in increased expression of DIMT1 mRNA (PMID 22206623)
- [1,2-Dimethylhydrazine co-treated with Folic Acid] results in increased expression of DIP2A mRNA (PMID 22206623)
- Folic Acid inhibits the reaction [1,2-Dimethylhydrazine results in decreased expression of DIP2C mRNA] (PMID 22206623)
- [1,2-Dimethylhydrazine co-treated with Folic Acid] results in decreased expression of DIPK1B mRNA (PMID 22206623)
- [1,2-Dimethylhydrazine co-treated with Folic Acid] results in increased expression of DIS3 mRNA (PMID 22206623)
- [1,2-Dimethylhydrazine co-treated with Folic Acid] results in decreased expression of DLAT mRNA (PMID 22206623)
- [1,2-Dimethylhydrazine co-treated with Folic Acid] results in decreased expression of DLD mRNA (PMID 22206623)
- [1,2-Dimethylhydrazine co-treated with Folic Acid] results in decreased expression of DLG1 mRNA (PMID 22206623)
- Folic Acid inhibits the reaction [1,2-Dimethylhydrazine results in increased expression of DLGAP4 mRNA] (PMID 22206623)
- [1,2-Dimethylhydrazine co-treated with Folic Acid] results in decreased expression of DMAC1 mRNA (PMID 22206623)
- [1,2-Dimethylhydrazine co-treated with Folic Acid] results in increased expression of DMAC2 mRNA (PMID 22206623)
- [1,2-Dimethylhydrazine co-treated with Folic Acid] results in decreased expression of DMBT1 mRNA (PMID 22206623)
- Folic Acid inhibits the reaction [1,2-Dimethylhydrazine results in decreased expression of DNAAF10 mRNA] (PMID 22206623)
- [1,2-Dimethylhydrazine co-treated with Folic Acid] results in increased expression of DNAI1 mRNA (PMID 22206623)
- [1,2-Dimethylhydrazine co-treated with Folic Acid] results in decreased expression of DNAJA2 mRNA (PMID 22206623)
- [1,2-Dimethylhydrazine co-treated with Folic Acid] results in increased expression of DNAJA4 mRNA (PMID 22206623)
- [1,2-Dimethylhydrazine co-treated with Folic Acid] results in decreased expression of DNAJB11 mRNA (PMID 22206623)
- Folic Acid inhibits the reaction [1,2-Dimethylhydrazine results in increased expression of DNAJB2 mRNA] (PMID 22206623)
- [1,2-Dimethylhydrazine co-treated with Folic Acid] results in decreased expression of DNAJB6 mRNA (PMID 22206623)
- [1,2-Dimethylhydrazine co-treated with Folic Acid] results in decreased expression of DNAJB9 mRNA (PMID 22206623)
- [1,2-Dimethylhydrazine co-treated with Folic Acid] results in decreased expression of DNAJC10 mRNA (PMID 22206623)
- [1,2-Dimethylhydrazine co-treated with Folic Acid] results in decreased expression of DNAJC12 mRNA (PMID 22206623)
- [1,2-Dimethylhydrazine co-treated with Folic Acid] results in decreased expression of DNAJC14 mRNA (PMID 22206623)
- [1,2-Dimethylhydrazine co-treated with Folic Acid] results in decreased expression of DNAJC15 mRNA (PMID 22206623)
- [1,2-Dimethylhydrazine co-treated with Folic Acid] results in increased expression of DNAJC18 mRNA (PMID 22206623)
- [1,2-Dimethylhydrazine co-treated with Folic Acid] results in decreased expression of DNAJC19 mRNA (PMID 22206623)
- [1,2-Dimethylhydrazine co-treated with Folic Acid] results in decreased expression of DNAJC24 mRNA (PMID 22206623)
- [1,2-Dimethylhydrazine co-treated with Folic Acid] results in decreased expression of DNAJC30 mRNA (PMID 22206623)
- [1,2-Dimethylhydrazine co-treated with Folic Acid] results in decreased expression of DNAJC4 mRNA (PMID 22206623)
- [1,2-Dimethylhydrazine co-treated with Folic Acid] results in increased expression of DNAJC7 mRNA (PMID 22206623)
- [1,2-Dimethylhydrazine co-treated with Folic Acid] results in decreased expression of DNAJC8 mRNA (PMID 22206623)
- [1,2-Dimethylhydrazine co-treated with Folic Acid] results in increased expression of DNAJC9 mRNA (PMID 22206623)
- [1,2-Dimethylhydrazine co-treated with Folic Acid] results in decreased expression of DNAL4 mRNA (PMID 22206623)
- [1,2-Dimethylhydrazine co-treated with Folic Acid] results in decreased expression of DNASE1L1 mRNA (PMID 22206623)
- Folic Acid inhibits the reaction [1,2-Dimethylhydrazine results in increased expression of DNASE1L3 mRNA] (PMID 22206623)
- [1,2-Dimethylhydrazine co-treated with Folic Acid] results in decreased expression of DNLZ mRNA (PMID 22206623)
- Folic Acid inhibits the reaction [1,2-Dimethylhydrazine results in increased expression of DNMT1 mRNA] (PMID 22206623)
- [1,2-Dimethylhydrazine co-treated with Folic Acid] results in increased expression of DNMT3L mRNA (PMID 22206623)
- Folic Acid inhibits the reaction [1,2-Dimethylhydrazine results in increased expression of DNTTIP1 mRNA] (PMID 22206623)
- [1,2-Dimethylhydrazine co-treated with Folic Acid] results in decreased expression of DNTTIP2 mRNA (PMID 22206623)
- [1,2-Dimethylhydrazine co-treated with Folic Acid] results in decreased expression of DOCK1 mRNA (PMID 22206623)
- Folic Acid inhibits the reaction [1,2-Dimethylhydrazine results in increased expression of DOCK10 mRNA] (PMID 22206623)
- [1,2-Dimethylhydrazine co-treated with Folic Acid] results in increased expression of DOCK11 mRNA (PMID 22206623)
- [1,2-Dimethylhydrazine co-treated with Folic Acid] results in decreased expression of DOHH mRNA (PMID 22206623)
- [1,2-Dimethylhydrazine co-treated with Folic Acid] results in decreased expression of DOK4 mRNA (PMID 22206623)
- [1,2-Dimethylhydrazine co-treated with Folic Acid] results in decreased expression of DOLK mRNA (PMID 22206623)
- [1,2-Dimethylhydrazine co-treated with Folic Acid] results in decreased expression of DOLPP1 mRNA (PMID 22206623)
- [1,2-Dimethylhydrazine co-treated with Folic Acid] results in decreased expression of DONSON mRNA (PMID 22206623)
- [1,2-Dimethylhydrazine co-treated with Folic Acid] results in decreased expression of DPAGT1 mRNA (PMID 22206623)
- [1,2-Dimethylhydrazine co-treated with Folic Acid] results in decreased expression of DPEP1 mRNA (PMID 22206623)
- [1,2-Dimethylhydrazine co-treated with Folic Acid] results in decreased expression of DPF2 mRNA (PMID 22206623)
- Folic Acid inhibits the reaction [1,2-Dimethylhydrazine results in increased expression of DPH2 mRNA] (PMID 22206623)
- [1,2-Dimethylhydrazine co-treated with Folic Acid] results in decreased expression of DPH3 mRNA (PMID 22206623)
- [1,2-Dimethylhydrazine co-treated with Folic Acid] results in decreased expression of DPM2 mRNA (PMID 22206623)
- [1,2-Dimethylhydrazine co-treated with Folic Acid] results in increased expression of DPM3 mRNA (PMID 22206623)
- [1,2-Dimethylhydrazine co-treated with Folic Acid] results in decreased expression of DPP3 mRNA (PMID 22206623)
- [1,2-Dimethylhydrazine co-treated with Folic Acid] results in increased expression of DPP6 mRNA (PMID 22206623)
- [1,2-Dimethylhydrazine co-treated with Folic Acid] results in increased expression of DPP7 mRNA (PMID 22206623)
- [1,2-Dimethylhydrazine co-treated with Folic Acid] results in decreased expression of DPP8 mRNA (PMID 22206623)
- [1,2-Dimethylhydrazine co-treated with Folic Acid] results in decreased expression of DPY30 mRNA (PMID 22206623)
- [1,2-Dimethylhydrazine co-treated with Folic Acid] results in decreased expression of DPYD mRNA (PMID 22206623)
- Folic Acid inhibits the reaction [1,2-Dimethylhydrazine results in decreased expression of DPYSL2 mRNA] (PMID 22206623)
- [1,2-Dimethylhydrazine co-treated with Folic Acid] results in increased expression of DPYSL3 mRNA (PMID 22206623)
- [1,2-Dimethylhydrazine co-treated with Folic Acid] results in decreased expression of DRAM2 mRNA (PMID 22206623)
- [1,2-Dimethylhydrazine co-treated with Folic Acid] results in increased expression of DRAP1 mRNA (PMID 22206623)
- [1,2-Dimethylhydrazine co-treated with Folic Acid] results in decreased expression of DRG1 mRNA (PMID 22206623)
- Folic Acid inhibits the reaction [1,2-Dimethylhydrazine results in increased expression of DRG2 mRNA] (PMID 22206623)
- [1,2-Dimethylhydrazine co-treated with Folic Acid] results in decreased expression of DSP mRNA (PMID 22206623)
- Folic Acid inhibits the reaction [1,2-Dimethylhydrazine results in decreased expression of DST mRNA] (PMID 22206623)
- [1,2-Dimethylhydrazine co-treated with Folic Acid] results in decreased expression of DSTN mRNA (PMID 22206623)
- [1,2-Dimethylhydrazine co-treated with Folic Acid] results in increased expression of DTD2 mRNA (PMID 22206623)
- [1,2-Dimethylhydrazine co-treated with Folic Acid] results in increased expression of DTX1 mRNA (PMID 22206623)
- [1,2-Dimethylhydrazine co-treated with Folic Acid] results in decreased expression of DTYMK mRNA (PMID 22206623)
- [1,2-Dimethylhydrazine co-treated with Folic Acid] results in decreased expression of DUS3L mRNA (PMID 22206623)
- [1,2-Dimethylhydrazine co-treated with Folic Acid] results in decreased expression of DUSP12 mRNA (PMID 22206623)
- [1,2-Dimethylhydrazine co-treated with Folic Acid] results in decreased expression of DUSP28 mRNA (PMID 22206623)
- [1,2-Dimethylhydrazine co-treated with Folic Acid] results in decreased expression of DUSP6 mRNA (PMID 22206623)
- [1,2-Dimethylhydrazine co-treated with Folic Acid] results in decreased expression of DXO mRNA (PMID 22206623)
- [1,2-Dimethylhydrazine co-treated with Folic Acid] results in increased expression of DYNC1H1 mRNA (PMID 22206623)
- Folic Acid inhibits the reaction [1,2-Dimethylhydrazine results in decreased expression of DYNC1I2 mRNA] (PMID 22206623)
- [1,2-Dimethylhydrazine co-treated with Folic Acid] results in decreased expression of DYNC1LI1 mRNA (PMID 22206623)
- [1,2-Dimethylhydrazine co-treated with Folic Acid] results in decreased expression of DYNC1LI2 mRNA (PMID 22206623)
- [1,2-Dimethylhydrazine co-treated with Folic Acid] results in increased expression of DYNC2I1 mRNA (PMID 22206623)
- [1,2-Dimethylhydrazine co-treated with Folic Acid] results in increased expression of DYNC2I2 mRNA (PMID 22206623)
- [1,2-Dimethylhydrazine co-treated with Folic Acid] results in decreased expression of DYNLL2 mRNA (PMID 22206623)
- [1,2-Dimethylhydrazine co-treated with Folic Acid] results in decreased expression of DYNLT2B mRNA (PMID 22206623)
- [1,2-Dimethylhydrazine co-treated with Folic Acid] results in decreased expression of DYNLT3 mRNA (PMID 22206623)
- [1,2-Dimethylhydrazine co-treated with Folic Acid] results in increased expression of DYSF mRNA (PMID 22206623)
- Folic Acid inhibits the reaction [1,2-Dimethylhydrazine results in increased expression of E2F2 mRNA] (PMID 22206623)
- [1,2-Dimethylhydrazine co-treated with Folic Acid] results in decreased expression of E2F6 mRNA (PMID 22206623)
- [1,2-Dimethylhydrazine co-treated with Folic Acid] results in increased expression of EAF1 mRNA (PMID 22206623)
- [1,2-Dimethylhydrazine co-treated with Folic Acid] results in decreased expression of EAPP mRNA (PMID 22206623)
- [1,2-Dimethylhydrazine co-treated with Folic Acid] results in decreased expression of EBNA1BP2 mRNA (PMID 22206623)
- [1,2-Dimethylhydrazine co-treated with Folic Acid] results in decreased expression of EBP mRNA (PMID 22206623)
- Folic Acid inhibits the reaction [1,2-Dimethylhydrazine results in increased expression of ECD mRNA] (PMID 22206623)
- [1,2-Dimethylhydrazine co-treated with Folic Acid] results in decreased expression of ECH1 mRNA (PMID 22206623)
- [1,2-Dimethylhydrazine co-treated with Folic Acid] results in decreased expression of ECHDC1 mRNA (PMID 22206623)
- [1,2-Dimethylhydrazine co-treated with Folic Acid] results in decreased expression of ECHDC2 mRNA (PMID 22206623)
- [1,2-Dimethylhydrazine co-treated with Folic Acid] results in decreased expression of ECHDC3 mRNA (PMID 22206623)
- [1,2-Dimethylhydrazine co-treated with Folic Acid] results in decreased expression of ECHS1 mRNA (PMID 22206623)
- [1,2-Dimethylhydrazine co-treated with Folic Acid] results in decreased expression of ECI1 mRNA (PMID 22206623)
- [1,2-Dimethylhydrazine co-treated with Folic Acid] results in decreased expression of ECI2 mRNA (PMID 22206623)
- Folic Acid inhibits the reaction [1,2-Dimethylhydrazine results in increased expression of ECM1 mRNA] (PMID 22206623)
- Folic Acid inhibits the reaction [1,2-Dimethylhydrazine results in increased expression of ECSCR mRNA] (PMID 22206623)
- [1,2-Dimethylhydrazine co-treated with Folic Acid] results in decreased expression of ECSIT mRNA (PMID 22206623)
- [1,2-Dimethylhydrazine co-treated with Folic Acid] results in increased expression of EDARADD mRNA (PMID 22206623)
- [1,2-Dimethylhydrazine co-treated with Folic Acid] results in increased expression of EDNRA mRNA (PMID 22206623)
- Folic Acid inhibits the reaction [1,2-Dimethylhydrazine results in decreased expression of EED mRNA] (PMID 22206623)
- Folic Acid inhibits the reaction [1,2-Dimethylhydrazine results in increased expression of EEF1A1 mRNA] (PMID 22206623)
- [1,2-Dimethylhydrazine co-treated with Folic Acid] results in decreased expression of EEF1AKMT1 mRNA (PMID 22206623)
- [1,2-Dimethylhydrazine co-treated with Folic Acid] results in decreased expression of EEF1AKMT2 mRNA (PMID 22206623)
- [1,2-Dimethylhydrazine co-treated with Folic Acid] results in decreased expression of EEF1AKMT4 mRNA (PMID 22206623)
- [1,2-Dimethylhydrazine co-treated with Folic Acid] results in increased expression of EEF1B2 mRNA (PMID 22206623)
- [1,2-Dimethylhydrazine co-treated with Folic Acid] results in increased expression of EEF1D mRNA (PMID 22206623)
- [1,2-Dimethylhydrazine co-treated with Folic Acid] results in decreased expression of EEF1E1 mRNA (PMID 22206623)
- [1,2-Dimethylhydrazine co-treated with Folic Acid] results in decreased expression of EEF1G mRNA (PMID 22206623)
- Folic Acid inhibits the reaction [1,2-Dimethylhydrazine results in increased expression of EEFSEC mRNA] (PMID 22206623)
- [1,2-Dimethylhydrazine co-treated with Folic Acid] results in decreased expression of EFCAB14 mRNA (PMID 22206623)
- [1,2-Dimethylhydrazine co-treated with Folic Acid] results in decreased expression of EFHD2 mRNA (PMID 22206623)
- [1,2-Dimethylhydrazine co-treated with Folic Acid] results in decreased expression of EFNB1 mRNA (PMID 22206623)
- [1,2-Dimethylhydrazine co-treated with Folic Acid] results in decreased expression of EFR3A mRNA (PMID 22206623)
- [1,2-Dimethylhydrazine co-treated with Folic Acid] results in increased expression of EFS mRNA (PMID 22206623)
- Folic Acid inhibits the reaction [1,2-Dimethylhydrazine results in increased expression of EFTUD2 mRNA] (PMID 22206623)
- [1,2-Dimethylhydrazine co-treated with Folic Acid] results in decreased expression of EGLN3 mRNA (PMID 22206623)
- [1,2-Dimethylhydrazine co-treated with Folic Acid] results in decreased expression of EGR1 mRNA (PMID 22206623)
- [1,2-Dimethylhydrazine co-treated with Folic Acid] results in decreased expression of EHBP1 mRNA (PMID 22206623)
- [1,2-Dimethylhydrazine co-treated with Folic Acid] results in decreased expression of EHD1 mRNA (PMID 22206623)
- [1,2-Dimethylhydrazine co-treated with Folic Acid] results in decreased expression of EHD4 mRNA (PMID 22206623)
- [1,2-Dimethylhydrazine co-treated with Folic Acid] results in decreased expression of EID1 mRNA (PMID 22206623)
- Folic Acid inhibits the reaction [1,2-Dimethylhydrazine results in decreased expression of EIF1 mRNA] (PMID 22206623)
- [1,2-Dimethylhydrazine co-treated with Folic Acid] results in decreased expression of EIF1AX mRNA (PMID 22206623)
- [1,2-Dimethylhydrazine co-treated with Folic Acid] results in decreased expression of EIF2A mRNA (PMID 22206623)
- [1,2-Dimethylhydrazine co-treated with Folic Acid] results in increased expression of EIF2AK4 mRNA (PMID 22206623)
- [1,2-Dimethylhydrazine co-treated with Folic Acid] results in decreased expression of EIF2B1 mRNA (PMID 22206623)
- [1,2-Dimethylhydrazine co-treated with Folic Acid] results in decreased expression of EIF2B2 mRNA (PMID 22206623)
- Folic Acid inhibits the reaction [1,2-Dimethylhydrazine results in increased expression of EIF2B5 mRNA] (PMID 22206623)
- Folic Acid inhibits the reaction [1,2-Dimethylhydrazine results in increased expression of EIF2D mRNA] (PMID 22206623)
- [1,2-Dimethylhydrazine co-treated with Folic Acid] results in decreased expression of EIF2S3X mRNA (PMID 22206623)
- [1,2-Dimethylhydrazine co-treated with Folic Acid] results in decreased expression of EIF3A mRNA (PMID 22206623)
- Folic Acid inhibits the reaction [1,2-Dimethylhydrazine results in increased expression of EIF3B mRNA] (PMID 22206623)
- [1,2-Dimethylhydrazine co-treated with Folic Acid] results in increased expression of EIF3C mRNA (PMID 22206623)
- [1,2-Dimethylhydrazine co-treated with Folic Acid] results in decreased expression of EIF3E mRNA (PMID 22206623)
- [1,2-Dimethylhydrazine co-treated with Folic Acid] results in decreased expression of EIF3F mRNA (PMID 22206623)
- [1,2-Dimethylhydrazine co-treated with Folic Acid] results in decreased expression of EIF3G mRNA (PMID 22206623)
- [1,2-Dimethylhydrazine co-treated with Folic Acid] results in decreased expression of EIF3H mRNA (PMID 22206623)
- [1,2-Dimethylhydrazine co-treated with Folic Acid] results in decreased expression of EIF3I mRNA (PMID 22206623)
- [1,2-Dimethylhydrazine co-treated with Folic Acid] results in decreased expression of EIF3J1 mRNA (PMID 22206623)
- [1,2-Dimethylhydrazine co-treated with Folic Acid] results in decreased expression of EIF3L mRNA (PMID 22206623)
- [1,2-Dimethylhydrazine co-treated with Folic Acid] results in decreased expression of EIF3M mRNA (PMID 22206623)
- [1,2-Dimethylhydrazine co-treated with Folic Acid] results in decreased expression of EIF4A2 mRNA (PMID 22206623)
- Folic Acid inhibits the reaction [1,2-Dimethylhydrazine results in increased expression of EIF4A3 mRNA] (PMID 22206623)
- Folic Acid inhibits the reaction [1,2-Dimethylhydrazine results in increased expression of EIF4B mRNA] (PMID 22206623)
- [1,2-Dimethylhydrazine co-treated with Folic Acid] results in decreased expression of EIF4E mRNA (PMID 22206623)
- Folic Acid inhibits the reaction [1,2-Dimethylhydrazine results in increased expression of EIF4E2 mRNA] (PMID 22206623)
- Folic Acid inhibits the reaction [1,2-Dimethylhydrazine results in increased expression of EIF4E3 mRNA] (PMID 22206623)
- [1,2-Dimethylhydrazine co-treated with Folic Acid] results in increased expression of EIF4EBP1 mRNA (PMID 22206623)
- [1,2-Dimethylhydrazine co-treated with Folic Acid] results in decreased expression of EIF4EBP2 mRNA (PMID 22206623)
- [1,2-Dimethylhydrazine co-treated with Folic Acid] results in decreased expression of EIF4EBP3 mRNA (PMID 22206623)
- [1,2-Dimethylhydrazine co-treated with Folic Acid] results in increased expression of EIF4G1 mRNA (PMID 22206623)
- [1,2-Dimethylhydrazine co-treated with Folic Acid] results in decreased expression of EIF4G2 mRNA (PMID 22206623)
- [1,2-Dimethylhydrazine co-treated with Folic Acid] results in decreased expression of EIF4G3 mRNA (PMID 22206623)
- [1,2-Dimethylhydrazine co-treated with Folic Acid] results in decreased expression of EIF4H mRNA (PMID 22206623)
- [1,2-Dimethylhydrazine co-treated with Folic Acid] results in decreased expression of EIF5 mRNA (PMID 22206623)
- [1,2-Dimethylhydrazine co-treated with Folic Acid] results in increased expression of EIF5A2 mRNA (PMID 22206623)
- [1,2-Dimethylhydrazine co-treated with Folic Acid] results in decreased expression of ELAPOR1 mRNA (PMID 22206623)
- [1,2-Dimethylhydrazine co-treated with Folic Acid] results in decreased expression of ELAVL1 mRNA (PMID 22206623)
- [1,2-Dimethylhydrazine co-treated with Folic Acid] results in decreased expression of ELF3 mRNA (PMID 22206623)
- Folic Acid inhibits the reaction [1,2-Dimethylhydrazine results in increased expression of ELK3 mRNA] (PMID 22206623)
- [1,2-Dimethylhydrazine co-treated with Folic Acid] results in decreased expression of ELMO3 mRNA (PMID 22206623)
- [1,2-Dimethylhydrazine co-treated with Folic Acid] results in decreased expression of ELOB mRNA (PMID 22206623)
- [1,2-Dimethylhydrazine co-treated with Folic Acid] results in decreased expression of ELOF1 mRNA (PMID 22206623)
- [1,2-Dimethylhydrazine co-treated with Folic Acid] results in decreased expression of ELOVL1 mRNA (PMID 22206623)
- [1,2-Dimethylhydrazine co-treated with Folic Acid] results in decreased expression of ELOVL5 mRNA (PMID 22206623)
- [1,2-Dimethylhydrazine co-treated with Folic Acid] results in decreased expression of ELOVL6 mRNA (PMID 22206623)
- [1,2-Dimethylhydrazine co-treated with Folic Acid] results in decreased expression of ELP1 mRNA (PMID 22206623)
- [1,2-Dimethylhydrazine co-treated with Folic Acid] results in increased expression of ELP2 mRNA (PMID 22206623)
- [1,2-Dimethylhydrazine co-treated with Folic Acid] results in decreased expression of ELP3 mRNA (PMID 22206623)
- [1,2-Dimethylhydrazine co-treated with Folic Acid] results in decreased expression of ELP5 mRNA (PMID 22206623)
- [1,2-Dimethylhydrazine co-treated with Folic Acid] results in decreased expression of EMC1 mRNA (PMID 22206623)
- [1,2-Dimethylhydrazine co-treated with Folic Acid] results in decreased expression of EMC2 mRNA (PMID 22206623)
- [1,2-Dimethylhydrazine co-treated with Folic Acid] results in decreased expression of EMC3 mRNA (PMID 22206623)
- [1,2-Dimethylhydrazine co-treated with Folic Acid] results in decreased expression of EMC4 mRNA (PMID 22206623)
- [1,2-Dimethylhydrazine co-treated with Folic Acid] results in decreased expression of EMC6 mRNA (PMID 22206623)
- [1,2-Dimethylhydrazine co-treated with Folic Acid] results in decreased expression of EMC7 mRNA (PMID 22206623)
- [1,2-Dimethylhydrazine co-treated with Folic Acid] results in decreased expression of EMC9 mRNA (PMID 22206623)
- [1,2-Dimethylhydrazine co-treated with Folic Acid] results in decreased expression of EMD mRNA (PMID 22206623)
- [1,2-Dimethylhydrazine co-treated with Folic Acid] results in decreased expression of EMG1 mRNA (PMID 22206623)
- [1,2-Dimethylhydrazine co-treated with Folic Acid] results in decreased expression of EMID1 mRNA (PMID 22206623)
- [1,2-Dimethylhydrazine co-treated with Folic Acid] results in decreased expression of EML2 mRNA (PMID 22206623)
- [1,2-Dimethylhydrazine co-treated with Folic Acid] results in decreased expression of EMP2 mRNA (PMID 22206623)
- [1,2-Dimethylhydrazine co-treated with Folic Acid] results in increased expression of ENC1 mRNA (PMID 22206623)
- [1,2-Dimethylhydrazine co-treated with Folic Acid] results in decreased expression of ENDOD1 mRNA (PMID 22206623)
- [1,2-Dimethylhydrazine co-treated with Folic Acid] results in decreased expression of ENDOG mRNA (PMID 22206623)
- [1,2-Dimethylhydrazine co-treated with Folic Acid] results in increased expression of ENDOV mRNA (PMID 22206623)
- [1,2-Dimethylhydrazine co-treated with Folic Acid] results in decreased expression of ENKD1 mRNA (PMID 22206623)
- [1,2-Dimethylhydrazine co-treated with Folic Acid] results in increased expression of ENO1 mRNA (PMID 22206623)
- [1,2-Dimethylhydrazine co-treated with Folic Acid] results in increased expression of ENOPH1 mRNA (PMID 22206623)
- Folic Acid inhibits the reaction [1,2-Dimethylhydrazine results in decreased expression of ENPP4 mRNA] (PMID 22206623)
- [1,2-Dimethylhydrazine co-treated with Folic Acid] results in increased expression of ENSA mRNA (PMID 22206623)
- [1,2-Dimethylhydrazine co-treated with Folic Acid] results in increased expression of ENTPD4 mRNA (PMID 22206623)
- [1,2-Dimethylhydrazine co-treated with Folic Acid] results in decreased expression of ENTPD5 mRNA (PMID 22206623)
- [1,2-Dimethylhydrazine co-treated with Folic Acid] results in increased expression of ENTREP3 mRNA (PMID 22206623)
- [1,2-Dimethylhydrazine co-treated with Folic Acid] results in decreased expression of ENY2 mRNA (PMID 22206623)
- [1,2-Dimethylhydrazine co-treated with Folic Acid] results in decreased expression of EOLA1 mRNA (PMID 22206623)
- Folic Acid inhibits the reaction [1,2-Dimethylhydrazine results in decreased expression of EPAS1 mRNA] (PMID 22206623)
- [1,2-Dimethylhydrazine co-treated with Folic Acid] results in increased expression of EPB41L3 mRNA (PMID 22206623)
